Caption: Biogenesis of circRNA and piRNA. (A) CircRNAs are generated from pre-mRNA through back-splicing, connecting 5’ splice site to an upstream 3’ slice site. The exon circRNAs (ecircRNAs) are synthesized by either RNA-binding protein (RBP)-driven circularization or lariat-driven circularization that involves exon skipping due to partial folding of the RNA during transcription of the pre-mRNA. Exon intron circRNAs (EIciRNAs) retain the introns during biogenesis, whereas ciRNAs are derived from lariat intron that is excised from pre-mRNA. (B) PiRNAs are transcribed from piRNA clusters and are processed from single-stranded precursor transcripts. They are then loaded onto Piwi or PIWIL1 (or its isoforms PIWIL2, PIWIL3, and PIWIL4). Alternatively, they are amplified through the Ping-Pong cycle, in which PIWI proteins associated with antisense piRNAs cleaves piRNA precursors in the sense strand, or vice versa. The Ping-Pong pathway silences the expression of the target transposon, while simultaneously amplifying the piRNA sequence.
Paper: Noncoding RNAs in Glioblastoma: Emerging Biological Concepts and Potential Therapeutic Implications. Uswa Shahzad, et al. Cancers (Basel). 2021 Apr;13(7):1555. PMC8037102, F4
Pathway figure: Biogenesis of circRNA and piRNA
